# Htt-Hap1-Dctn1 complex

Organism: Rattus norvegicus
Source: CORUM
Cell line: brain
Purification: coimmunoprecipitation
Reference: PMID 9454836

This protein complex may take part in dynein-dynactin-associated intracellular transport.

Subunits (3):
- Dctn1 (dynactin subunit 1): Dynactin subunit 1
- Hap1 (huntingtin-associated protein 1): Huntingtin-associated protein 1
- Htt (huntingtin): Huntingtin

Synonyms: Hd-Hap1-Dctn1 complex
Functions: cytoskeleton-dependent intracellular transport; cytoplasm
